Reaction: aldehydo-D-ribose 5-phosphate + H(+) + 3-amino-3-deoxy-D-fructose 6-phosphate = Iminoerythrose 4-phosphate + D-sedoheptulose 7-phosphate
Mass and charge balanced.
Compounds:
- aldehydo-D-ribose 5-phosphate (MNXM1363911; chebi:58273), C5H9O8P, charge -2, SMILES O=C[C@H](O)[C@H](O)[C@H](O)COP(=O)([O-])[O-]
- H(+) (MNXM1; mnx:PROTON), H, charge 1, SMILES [H+]
- 3-amino-3-deoxy-D-fructose 6-phosphate (MNXM5511; metacycM:CPD-10226), C6H13NO8P, charge -1, SMILES [NH3+][C@H]1[C@H](O)[C@@H](COP(=O)([O-])[O-])O[C@]1(O)CO
- Iminoerythrose 4-phosphate (MNXM5412; keggC:C12215), C4H10NO6P, charge 0, SMILES N=C[C@H](O)[C@H](O)COP(=O)(O)O
- D-sedoheptulose 7-phosphate (MNXM733314; chebi:57483), C7H13O10P, charge -2, SMILES O=C(CO)[C@@H](O)[C@H](O)[C@H](O)[C@H](O)COP(=O)([O-])[O-]

The same reaction in each source database:
- MetaCyc: aldehydo-D-ribose 5-phosphate + 3-amino-3-deoxy-D-fructose 6-phosphate => D-sedoheptulose 7-phosphate + 1-deoxy-1-imino-D-erythrose 4-phosphate

Names: 1-deoxy-1-imino-D-erythrose 4-phosphate synthase
EC numbers: 2.2.1
Source identifiers: MetaCyc RXN-9583
MetaNetX MNXR140906
